lin28ab (ZFIN:ZDB-GENE-040426-747)
GO-CAM causal activity model. Organism: Danio rerio.

Annotated activities:
- lin28ab acts causally upstream of or within regeneration [mutant phenotype: PMID 20935637]
- lin28ab acts causally upstream of or within negative regulation of gene expression [mutant phenotype: PMID 21911394]
- lin28ab acts causally upstream of or within chordate embryonic development [mutant phenotype: PMID 24516585]